Organism: Homo sapiens

Complexes listed under this subunit:
- [this subunit] x6 [PDB; PDB:9cc0, PDB:7p0b, PDB:7nfy, PDB:7ngp, PDB:7ngl, PDB:9cc3, PDB:7ng5, PDB:7p0m]

Subunit: LONP1